Possible Homo sapiens genes, matched automatically to the figure's text: NOX4, NLRP3, GPX4, TLR4, SOD1, SLC7A11

Caption: Mechanisms of sepsis-induced kidney injury. LPS regulate kidney inflammation by modulating the NLRP3/NF-κB or TLR4/Myd88/NF-κB signaling pathways; regulate oxidative stress and ferroptosis by modulating the NOX4, Nrf2 or P13K/Akt signaling pathways; and LPS-induced inflammatory mediators can lead to renal microcirculation disorders, renal hypoperfusion, ischemia and hypoxia and exacerbate sepsis-induced kidney injury. LPS, lipopolysaccharide; PAMPS, pathogen-associated molecular patterns; DAMPs, damage-associated molecular patterns; NLRP3, NOD-like receptor family pyrin domain containing 3; TLR4, Toll-like receptor 4; MyD88, myeloid differentiation factor 88; PI3K, phosphatidylinositol 3-kinase; Akt, protein kinase B; NOX4, NADPH oxidase 4; ROS, reactive oxygen species; SOD, superoxide dismutase; GSH, glutathione; GPX4, glutathione peroxidase 4
Paper: Research status and advances in dexmedetomidine for sepsis-induced multiple organ dysfunction syndrome (Review). Ming-Wei Liu, et al. Int J Mol Med. 2025 Jun;55(6). PMC12045470, F4
Pathway figure: Sepsis-induced kidney injury
